ModelSEED biochemistry: compounds

1-Pyrenylsulfate (cpd19535): formula C16H9O4S, charge -1, mass 298.0; SMILES O=S(=O)([O-])Oc1ccc2ccc3cccc4ccc1c2c34; InChIKey PPWRGGIIPLXGJL-UHFFFAOYSA-M; KEGG C18269; reaction: 1-Hydroxypyrene => 1-Pyrenylsulfate (rxn16043)
7,8-Dihydropyrene-8-carboxylate (cpd19539): formula C17H11O2, charge -1, mass 248.0; SMILES O=C([O-])C1CC=c2ccc3cccc4ccc1c2c43; InChIKey KJCULGPSFZKSBJ-UHFFFAOYSA-M; synonyms 1,2-Dihydropyrene-1-carboxylate; KEGG C18273; reaction: cis-4-(7-Hydroxtpyren-8-yl)-2-oxobut-3-enoate <=> 7,8-Dihydropyrene-8-carboxylate (rxn16064)
7,8-Dihydropyrene-7-carboxylate (cpd19540): formula C17H11O2, charge -1, mass 248.0; SMILES O=C([O-])C1C=c2ccc3cccc4ccc(c2c43)C1; InChIKey BGDJGAAPLUVPMU-UHFFFAOYSA-M; synonyms 1,2-Dihydropyrene-2-carboxylate; KEGG C18274; reaction: cis-4-(8-Hydroxypyren-7-yl)-2-oxobut-3-enoate <=> 7,8-Dihydropyrene-7-carboxylate (rxn16065)
10-Oxabenzo[def]chrysen-9-one (cpd19547): formula C19H10O2, charge 0, mass 270.0; SMILES O=c1ccc2cc3ccc4cccc5ccc(c2o1)c3c45; InChIKey NHGPSFSQAVBCRE-UHFFFAOYSA-N; synonyms 9H-Pyreno[1,2-b]pyran-9-one; KEGG C18281; reaction: cis-4-(8-Hydroxypyren-7-yl)-2-oxobut-3-enoate <=> Formate + 10-Oxabenzo[def]chrysen-9-one (rxn16047)
5-Chrysenecarboxylate (cpd19548): formula C19H11O2, charge -1, mass 272.0; SMILES O=C([O-])c1cc2ccccc2c2ccc3ccccc3c12; InChIKey IWNPACVXSUBITM-UHFFFAOYSA-M; KEGG C18282; reaction: H+ + 4,5-Chrysenedicarboxylate <=> CO2 + 5-Chrysenecarboxylate (rxn16070)
4-Chrysenecarboxylate (cpd19549): formula C19H11O2, charge -1, mass 272.0; SMILES O=C([O-])c1cccc2ccc3c4ccccc4ccc3c12; InChIKey VIHCWMSLKDZZNU-UHFFFAOYSA-M; KEGG C18283; reaction: H+ + 4,5-Chrysenedicarboxylate <=> CO2 + 4-Chrysenecarboxylate (rxn16069)
Monocyte locomotion inhibitory factor (cpd19553): synonyms MLIF; KEGG C18287
Core protein (cpd19554): synonyms Capsid protein C; KEGG C18288
Envelope glycoprotein E2 (cpd19555): synonyms NS1; KEGG C18289
Serine protease NS3 (cpd19556): KEGG C18290
Non-structural protein 4A (cpd19557): synonyms NS4A; KEGG C18291
Non-structural protein 5A (cpd19558): synonyms NS5A; KEGG C18292
2-Methyl-3-oxoadipate (cpd19573): formula C7H8O5, charge -2, mass 174.0; SMILES CC(C(=O)[O-])C(=O)CCC(=O)[O-]; InChIKey DBHGTJWNUJZZOA-UHFFFAOYSA-L; KEGG C18307; reaction: NADH + H+ + 5-Methylmaleylacetate => NAD + 2-Methyl-3-oxoadipate (rxn16086)
3-Chloro-2-methylmaleylacetate (cpd19576): formula C7H5ClO5, charge -2, mass 206.0; SMILES C/C(C(=O)[O-])=C(\Cl)C(=O)CC(=O)[O-]; InChIKey YXWGPDFKFBYCFE-ZZXKWVIFSA-L; synonyms 3-chloro-2-methyl-maleylacetate; KEGG C18310; MetaCyc CPD-10845; reaction: H+ + 3-Chloro-2-methylmaleylacetate => H2O + 3-Chloro-2-methyldienelactone (rxn16082)
LL-37 (cpd19579): synonyms Cathelicidin LL-37; KEGG C18313
Feruloylagmatine (cpd19590): formula C15H23N4O3, charge 1, mass 306.0; SMILES COc1cc(/C=C/C(=O)NCCCC[NH+]=C(N)N)ccc1O; InChIKey UBMDAKWARMURDL-FNORWQNLSA-O; synonyms 1-(4-hydroxy-3-methoxycinnamoylamino)-4-guanidinobutane; 1-(trans-4'-hydroxy-3'-methoxycinnamoylamino)-4-guanidinobutane; KEGG C18325; MetaCyc CPD-12236; reaction: Agmatine + Feruloyl-CoA <=> CoA + H+ + Feruloylagmatine (rxn16115)
p-Coumaroylputrescine (cpd19591): formula C13H19N2O2, charge 1, mass 234.0; SMILES [NH3+]CCCCNC(=O)/C=C/c1ccc(O)cc1; InChIKey CJHDBEPXEKGBDW-VMPITWQZSA-O; KEGG C18326; reaction: Putrescine + 4-Coumaroyl-CoA <=> CoA + H+ + p-Coumaroylputrescine (rxn16116)
L-Ascorbic acid-2-glucoside (cpd19604): formula C12H17O11, charge -1, mass 338.0; SMILES O=C1O[C@H]([C@@H](O)CO)C([O-])=C1O[C@H]1O[C@H](CO)[C@@H](O)[C@H](O)[C@H]1O; InChIKey MLSJBGYKDYSOAE-DCWMUDTNSA-M; synonyms AA-2G; KEGG C18339
Magnesium L-ascorbic acid-2-phosphate (cpd19605): formula C6H7MgO9P, charge 0; SMILES O=C1O[C@H]([C@@H](O)CO)C(O)=C1OP(=O)([O-])[O-].[Mg+2]; InChIKey ACFGRWJEQJVZTM-LEJBHHMKSA-L; synonyms AP; VC-PMG; KEGG C18340
Sodium L-ascorbic acid 2-phosphate (cpd19606): formula C6H10Na3O9P, charge -2; SMILES O=C1O[C@H]([C@@H](O)CO)C(O)=C1OP(=O)([O-])[O-].[NaH].[NaH].[NaH]; InChIKey COYLQACMBFDVGI-BBMIDSLUSA-L; synonyms VCP-NA; KEGG C18341
3-o-Ethyl-L-ascorbic acid (cpd19607): formula C8H11O6, charge -1, mass 204.0; SMILES CCOC1=C([O-])[C@@H]([C@@H](O)CO)OC1=O; InChIKey GXRFOOHMMLYYNW-UJURSFKZSA-M; synonyms L-Ascorbic acid ethyl ester; L-ascorbic acid ethyl ester; KEGG C18342
4-n-Butylresorcinol (cpd19608): formula C10H14O2, charge 0, mass 166.0; SMILES CCCCc1ccc(O)cc1O; InChIKey CSHZYWUPJWVTMQ-UHFFFAOYSA-N; synonyms Rucinol (TN); KEGG C18343
Adenosine 5'-phosphate disodium (cpd19609): formula C10H12N5Na2O7P, charge 0; SMILES Nc1ncnc2c1ncn2[C@@H]1O[C@H](COP(=O)([O-])[O-])[C@@H](O)[C@H]1O.[Na+].[Na+]; InChIKey QGXLVXZRPRRCRP-IDIVVRGQSA-L; KEGG C18344
4-Methoxy potassium salicylate (cpd19611): formula C8H8KO4, charge -1; SMILES COc1ccc(C(=O)[O-])c(O)c1.[KH]; InChIKey YIKFQLYFPHZLOR-UHFFFAOYSA-M; synonyms 4MSK; KEGG C18346
Asulam (cpd19615): formula C8H9N2O4S, charge -1, mass 230.0; SMILES COC(=O)[N-]S(=O)(=O)c1ccc(N)cc1; InChIKey VGPYEHKOIGNJKV-UHFFFAOYSA-M; KEGG C18350
Oxocamphor (cpd19617): formula C10H14O2, charge 0, mass 166.0; SMILES CC1(C)C2CCC1(C=O)C(=O)C2; InChIKey DLKVHFJZTKTFRS-UHFFFAOYSA-N; synonyms 10-Oxocamphor; beta-Oxocamphor; KEGG C18352
Dihydrogranaticin (cpd19624): formula C22H21O10, charge -1, mass 446.0; SMILES C[C@@H]1O[C@@H](CC(=O)[O-])CC2=C1C(=O)c1c(O)c3c(c(O)c1C2=O)[C@H]1C[C@@H](O)[C@]3(O)[C@@H](C)O1; InChIKey YJRUVYZQSJVSCI-GNHMSDOPSA-M; KEGG C18359
Mafoprazine mesylate (cpd19626): formula C23H32FN3O6S, charge 0; SMILES COc1cc(NC(C)=O)ccc1OCCC[NH+]1CCN(c2ccccc2F)CC1.CS(=O)(=O)[O-]; InChIKey SEUMNMFHYBUUEX-UHFFFAOYSA-N; KEGG C18361
Tepoxalin (cpd19627): formula C20H20ClN3O3, charge 0, mass 385.0; SMILES COc1ccc(-n2nc(CCC(=O)N(C)O)cc2-c2ccc(Cl)cc2)cc1; InChIKey XYKWNRUXCOIMFZ-UHFFFAOYSA-N; synonyms 3-[5-(4-chlorophenyl)-1-(4-methoxyphenyl)-1H-pyrazol-3-yl]-N-hydroxy-N-methylpropanamide; 5-(p-Chlorophenyl)-1-(p-methoxyphenyl)-N-methylpyrazole-3-propionohydroxamic acid; ORF 20485; ORF-20485; RWJ 20485; Zubrin; tepoxalina; tepoxaline; KEGG C18362; MetaCyc CPD-25165
Firocoxib (cpd19628): formula C17H20O5S, charge 0, mass 336.0; SMILES CC1(C)OC(=O)C(OCC2CC2)=C1c1ccc(S(C)(=O)=O)cc1; InChIKey FULAPETWGIGNMT-UHFFFAOYSA-N; synonyms 3-(Cyclopropylmethoxy)-4-(4-methylsulfonylphenyl)-5,5-dimethylfuranone; 3-(cyclopropylmethoxy)-5,5-dimethyl-4-[4-(methylsulfonyl)phenyl]furan-2(5H)-one; Equioxx; firocoxibum; KEGG C18363; MetaCyc CPD-25153
Carprofen (cpd19629): formula C15H11ClNO2, charge -1, mass 273.0; SMILES CC(C(=O)[O-])c1ccc2c(c1)[nH]c1ccc(Cl)cc12; InChIKey PUXBGTOOZJQSKH-UHFFFAOYSA-M; synonyms (+-)-6-chloro-alpha-methylcarbazole-2-acetic acid; (+/-)-2-(3-chloro-9H-carbazol-7-yl)propanoic acid; 2-(6-Chloro-9H-carbazol-2-yl)-propionic acid; 2-(6-chloro-9H-carbazol-2-yl)propanoic acid; 6-chloro-alpha-methyl-9H-carbazole-2-acetic acid; carprofene; carprofeno; carprofenum; KEGG C18364; MetaCyc CPD-25117
Carbetocin (cpd19630): formula C45H69N11O12S, charge 0, mass 987.0; SMILES CCC(C)C1NC(=O)C(Cc2ccc(OC)cc2)NC(=O)CCCSCC(C(=O)N2CCCC2C(=O)NC(CC(C)C)C(=O)NCC(N)=O)NC(=O)C(CC(N)=O)NC(=O)C(CCC(N)=O)NC1=O; InChIKey NSTRIRCPWQHTIA-UHFFFAOYSA-N; KEGG C18365
Sodium iodate (cpd19631): formula INaO3, charge 0; SMILES [Na+].[O-][I+2]([O-])[O-]; InChIKey KPHCGMJVZXUBMV-UHFFFAOYSA-N; KEGG C18366
Malachite green (cpd19632): formula C23H25ClN2, charge 0; SMILES CN(C)c1ccc(C(=C2C=CC(=[N+](C)C)C=C2)c2ccccc2)cc1.[Cl-]; InChIKey FDZZZRQASAIRJF-UHFFFAOYSA-M; KEGG C18367
Chlorine dioxide (cpd19633): formula HClO2, charge 0; SMILES [O-][ClH+2][O-]; InChIKey YIRGBFIKWFVYMK-UHFFFAOYSA-N; synonyms Chlorine peroxide; KEGG C18368
Alkyldiaminoethylglycine hydrochloride (cpd19634): formula C6H15ClN3O2R, charge 0; SMILES *[NH2+]CCNCC[NH2+]CC(=O)[O-].[Cl-]; synonyms Alkylpolyaminoethylglycine hydrochloride; KEGG C18370
Stearyltrimethylammonium chloride (cpd19635): formula C21H46ClN, charge 0; SMILES CCCCCCCCCCCCCCCCCC[N+](C)(C)C.[Cl-]; InChIKey VBIIFPGSPJYLRR-UHFFFAOYSA-M; synonyms 1-Octadecanaminium, N,N,N-trimethyl-, chloride; KEGG C18371
Chlorhexidine acetate (cpd19636): formula C26H39Cl2N10O4, charge 1; SMILES CC(=O)[O-].CC(=O)[O-].NC(=Nc1ccc(Cl)cc1)[NH+]=C(N)NCCCCCCNC(N)=[NH+]C(=[NH2+])Nc1ccc(Cl)cc1; InChIKey WDRFFJWBUDTUCA-UHFFFAOYSA-O; KEGG C18372
Tetramethrin (cpd19637): formula C19H25NO4, charge 0, mass 331.0; SMILES CC(C)=CC1C(C(=O)OCN2C(=O)C3=C(CCCC3)C2=O)C1(C)C; InChIKey CXBMCYHAMVGWJQ-UHFFFAOYSA-N; synonyms Neo-pynamin; Phthalthrin; KEGG C18373
Clostebol acetate (cpd19638): formula C21H29ClO3, charge 0, mass 364.0; SMILES CC(=O)O[C@H]1CC[C@H]2[C@@H]3CCC4=C(Cl)C(=O)CC[C@]4(C)[C@H]3CC[C@]12C; InChIKey XYGMEFJSKQEBTO-KUJXMBTLSA-N; KEGG C18374
Osaterone acetate (cpd19639): formula C22H27ClO5, charge 0, mass 406.0; SMILES CC(=O)O[C@]1(C(C)=O)CC[C@H]2[C@@H]3C=C(Cl)C4=CC(=O)OC[C@]4(C)[C@H]3CC[C@@]21C; InChIKey KKTIOMQDFOYCEN-OFUYBIASSA-N; KEGG C18375
Fursultiamine hydrochloride (cpd19640): formula C17H26ClN4O3S2, charge -1; SMILES C/C(=C(\CCO)SSCC1CCCO1)N(C=O)Cc1cnc(C)nc1N.[Cl-]; InChIKey OPGOLNDOMSBSCW-PXJKFVASSA-M; KEGG C18376
Thiamine disulfide (cpd19641): formula C24H34N8O4S2, charge 0, mass 562.0; SMILES C/C(=C(\CCO)SS/C(CCO)=C(/C)N(C=O)Cc1cnc(C)nc1N)N(C=O)Cc1cnc(C)nc1N; InChIKey GFEGEDUIIYDMOX-BMJUYKDLSA-N; KEGG C18377
Menadione sodium bisulfite (cpd19642): formula C11H9NaO5S, charge 0; SMILES CC1(S(=O)(=O)[O-])CC(=O)c2ccccc2C1=O.[Na+]; InChIKey XDPFHGWVCTXHDX-UHFFFAOYSA-M; KEGG C18378
Calcium propionate (cpd19643): formula C6H10CaO4, charge 0, mass 188.0; SMILES CCC(=O)[O][Ca][O]C(=O)CC; InChIKey BCZXFFBUYPCTSJ-UHFFFAOYSA-L; KEGG C18379
Calcium levulinate anhydrous (cpd19644): formula C10H15CaO6, charge 1; SMILES CC(=O)CCC(=O)[O-]->[Ca+2]<-[OH]C(=O)CCC(C)=O; InChIKey APKDPOQXVKRLEP-UHFFFAOYSA-L; KEGG C18380
Calcium iodide (cpd19645): formula CaI2, charge 0; SMILES [Ca+2].[I-].[I-]; InChIKey UNMYWSMUMWPJLR-UHFFFAOYSA-L; KEGG C18381
Ethylendiamine dihydroiodide (cpd19646): formula C2H9I2N2, charge -1; SMILES NCC[NH3+].[I-].[I-]; InChIKey IWNWLPUNKAYUAW-UHFFFAOYSA-M; synonyms EDDI; KEGG C18382
Sodium chondroitin sulfate (cpd19647): KEGG C18383
Magnesium dipropionate (cpd19648): formula C6H11MgO4, charge 1; SMILES CCC(=O)[O-]->[Mg+2]<-[OH]C(=O)CC; InChIKey CQQJGTPWCKCEOQ-UHFFFAOYSA-L; KEGG C18384
Sulfadimethoxine sodium (cpd19650): formula C12H14N4NaO4S, charge 1; SMILES COc1cc(NS(=O)(=O)c2ccc(N)cc2)nc(OC)n1.[Na+]; InChIKey UVLCQDSWOWSTBF-UHFFFAOYSA-N; KEGG C18386
Sulfamoyldapsone (cpd19651): formula C12H13N3O4S2, charge 0, mass 327.0; SMILES Nc1ccc(S(=O)(=O)c2ccc(N)cc2S(N)(=O)=O)cc1; InChIKey JDZPLYBLBIKFHJ-UHFFFAOYSA-N; KEGG C18387
Diminazene (cpd19652): formula C14H17N7, charge 2, mass 281.0; SMILES NC(=[NH2+])c1ccc(N=NNc2ccc(C(N)=[NH2+])cc2)cc1; InChIKey XNYZHCFCZNMTFY-UHFFFAOYSA-P; KEGG C18388
Nicarbazin (cpd19653): formula C19H18N6O6, charge 0; SMILES Cc1cc(C)[nH]c(=O)n1.O=C(Nc1ccc([N+](=O)[O-])cc1)Nc1ccc([N+](=O)[O-])cc1; InChIKey UKHWDRMMMYWSFL-UHFFFAOYSA-N; KEGG C18389
Emodepside (cpd19654): formula C60H90N6O14, charge 0, mass 1118.0; SMILES CC(C)C[C@H]1C(=O)O[C@H](Cc2ccc(N3CCOCC3)cc2)C(=O)N(C)[C@@H](CC(C)C)C(=O)O[C@H](C)C(=O)N(C)[C@@H](CC(C)C)C(=O)O[C@H](Cc2ccc(N3CCOCC3)cc2)C(=O)N(C)[C@@H](CC(C)C)C(=O)O[C@H](C)C(=O)N1C; InChIKey ZMQMTKVVAMWKNY-YSXLEBCMSA-N; KEGG C18390
Dithiazanine iodide (cpd19655): formula C23H23IN2S2, charge 0; SMILES CCN1C(=CC=CC=Cc2sc3ccccc3[n+]2CC)Sc2ccccc21.[I-]; InChIKey MNQDKWZEUULFPX-UHFFFAOYSA-M; KEGG C18391
Bromofenofos (cpd19656): formula C12H5Br4O5P, charge -2, mass 582.0; SMILES O=P([O-])([O-])Oc1c(Br)cc(Br)cc1-c1cc(Br)cc(Br)c1O; InChIKey MMYHZEDBTMXYAF-UHFFFAOYSA-L; KEGG C18392
Disophenol (cpd19657): formula C6H2I2NO3, charge -1, mass 391.0; SMILES O=[N+]([O-])c1cc(I)c([O-])c(I)c1; InChIKey UVGTXNPVQOQFQW-UHFFFAOYSA-M; synonyms 2,6-Diiod-4-nitrophenol; KEGG C18393
Anilofos (cpd19658): formula C13H19ClNO3PS2, charge 0, mass 367.0; SMILES COP(=S)(OC)SCC(=O)N(c1ccc(Cl)cc1)C(C)C; InChIKey NXQDBZGWYSEGFL-UHFFFAOYSA-N; KEGG C18394